Organism: Homo sapiens

Regulation collected from pathway and interaction resources:
1. MYC (Myc proto-oncogene protein) inhibits [this gene product] [SPIKE; PMID 17093053]
2. AR (Androgen receptor) regulates transcription of [this gene product] [HTRIdb; PMID 20610535]
3. FOXP3 (Forkhead box protein P3) regulates transcription of [this gene product] [HTRIdb; PMID 20554955]
4. Binding partners, no direction known: DAZAP2 [HuRI, IntAct; PMID 25416956, 32296183]; MAGED1 [HuRI, IntAct; PMID 25416956, 32296183]

Intercellular roles and location: intracellular

Target: SMAP2
Identifier: Q8WU79
Protein name: Stromal membrane-associated protein 2